Defective SLC35A2 causes congenital disorder of glycosylation 2M (CDG2M)

Organism: Homo sapiens
Source: Reactome R-HSA-5619072

Part of: SLC transporter disorders

The human gene SLC35A2 encodes the UDP-galactose transporter. It is located on the Golgi membrane and mediates the antiport of UDP-Gal into the Golgi lumen in exchange for UMP. Nucleotide sugars such as UDP-Gal are used in protein glycosylation in the Golgi lumen. This transporter is also known to transport UDP-N-acetylgalactosamine (UDP-GalNAc) by the same antiport mechanism. Defects in SLC35A2 limit Golgi-localised pools of UDP-Gal, resulting in truncated beta-GlcNAc-terminated N-glycans and alpha-GalNAc-terminated O-glycans. Defects in SLC35A2 can cause congenital disorder of glycosylation 2M (CDG2M; MIM:300896), a disorder characterised by developmental delay, hypotonia, ocular defects and brain malformations (Ng et al. 2013). Congenital disorders of glycosylation (CDGs) are generally characterised by under-glycosylated serum glycoproteins and a wide spectrum of clinical features. Defects in SLC35A2 can also cause early infantile epileptic encephalopathy 22 (EIEE22; MIM:300896), a severe form of epilepsy characterised by by frequent tonic seizures or spasms beginning in infancy and accompanied by developmental problems (Kodera et al. 2013).
References, PMID: 23561849, 24115232

Steps:

(1) Defective SLC35A2 does not exchange UDP-Gal, UDP-GalNAc for UMP
The human gene SLC35A2 encodes the UDP-galactose transporter. It is located on the Golgi membrane and mediates the antiport of UDP-Gal into the Golgi lumen in exchange for UMP. Nucleotide sugars such as UDP-Gal are used in protein glycosylation in the Golgi lumen. This transporter is also known to transport UDP-N-acetylgalactosamine (UDP-GalNAc) by the same antiport mechanism. Defects in SLC35A2 limit Golgi-localised pools of UDP-Gal, resulting in truncated beta-GlcNAc-terminated N-glycans and alpha-GalNAc-terminated O-glycans. Defects in SLC35A2 can cause congenital disorder of glycosylation 2M (CDG2M; MIM:300896), a disorder characterised by developmental delay, hypotonia, ocular defects and brain malformations. Congenital disorders of glycosylation (CDGs) are generally characterised by under-glycosylated serum glycoproteins and a wide spectrum of clinical features. Mutations in SLC25A2 causing CDG2M are G8Sfs*9, V331I and M1? (Ng et al. 2013). Defects in SLC35A2 can also cause early infantile epileptic encephalopathy 22 (EIEE22; MIM:300896), a severe form of epilepsy characterised by by frequent tonic seizures or spasms beginning in infancy and accompanied by developmental problems. Mutations in SLC35A2 causing EIEE22 are Y145Pfs*76 and F324Lfs*25 (Kodera et al. 2013).
Failed reaction: it does not take place, and no products form. Normal inputs: UMP [Golgi lumen] + UDP-Gal, UDP-GalNAc [cytosol]
Defective catalyst: SLC35A2 mutants [Golgi membrane], lacking its normal UDP-galactose transmembrane transporter activity
Where:
  UMP = uridine 5'-monophosphate(2-)
  UDP-Gal, UDP-GalNAc = any of UDP-Gal, UDP-GalNAc
  UDP-Gal = UDP-alpha-D-galactose(2-)
  UDP-GalNAc = UDP-N-acetyl-D-galactosamine(2-)
  SLC35A2 mutants = any of SLC35A2 F324Lfs*25, SLC35A2 G8Sfs*9, SLC35A2 M1?, SLC35A2 V331I, SLC35A2 Y145Pfs*76
  SLC35A2 F324Lfs*25: with Replacement of residues 324 to 347 by LPLALDSSLVLSTSTAFPEVQPKP
  SLC35A2 G8Sfs*9: with Replacement of residues 8 to 15 by SRECSSLK
  SLC35A2 M1?: with Deletion of residues 1 to 72
  SLC35A2 Y145Pfs*76: with Replacement of residues 145 to 219 by PAEDPDHSAVLRAHAESQPFPAAVGLPAAPLHWRRHCPGTASRWGRPTATGSEPWGRPGSRRGLLSLLRLRRCLL
References, PMID: 23561849, 24115232

Genes (1): SLC35A2